CDC25B (cell division cycle 25 homolog B (S. pombe))
Signalling relations curated in SPIKE. Organism: Homo sapiens.

Member of: CDC25s (family)
Upstream: MIR204 inhibits (-) CDC25B. Real-Time RT-PCR [Lee 2010, PMID 20369013]
Upstream: NF-Y activates (+) CDC25B by transcription regulation. See also: Korner, k et al 2001. 276: 9662-9669 [Park 2007, PMID 17289878]
Upstream: CHEK1 inhibits (-) CDC25B by phosphorylation [Schmitt 2006, PMID 17003105] [Niida 2006, PMID 16314342]
Upstream: MAPKAPK2 inhibits (-) CDC25B by phosphorylation [Manke 2005, PMID 15629715]
Upstream: 14-3-3 inhibits (-) the regulation of CycB-Cdc2 by CDC25B by physical interaction, acting on CDC25B [Mohammad 2009, PMID 19481982]
Upstream: AURKA activates (+) CDC25B by phosphorylation [Dutertre 2004, PMID 15128871]
Upstream: FOXM1 activates (+) CDC25B by transcription regulation [Wang 2005, PMID 16314512] [Nakamura 2010, PMID 20823107] [Wang 2002, PMID 12482952] [Costa 2005, PMID 15689977]
Upstream: CK2 activates (+) CDC25B by phosphorylation [Bj?rling-Poulsen 2005, PMID 15940255]
Upstream: MAPK9 inhibits (-) CDC25B by phosphorylation [Uchida 2009, PMID 19638579]
Upstream: MAPK8 inhibits (-) CDC25B by phosphorylation [Uchida 2009, PMID 19638579]
Upstream: MAPK14 inhibits (-) CDC25B by phosphorylation [Uchida 2009, PMID 19638579]
Upstream: 14-3-3 inhibits (-) CDC25B by physical interaction [Kumagai 1999, PMID 10323858]
Upstream: CycB-Cdc2 activates (+) CDC25B by phosphorylation [Bouch? 2008, PMID 18237113]
Upstream: PKN2 activates (+) CDC25B by phosphorylation [Schmidt 2007, PMID 17332740]
Downstream: CDC25B activates (+) CycB-Cdc2 by dephosphorylation, acting on CDK1 [Nishijima 1997, PMID 9281587]
Interacts with: YWHAQ (IP) [PMID 16713569]; DOCK2 (Y2H) [PMID 17145710]; CSNK2B (IP) [PMID 16713569]; YWHAE [PMID 12871587]; YWHAZ (Y2H) [PMID 10713667]; YWHAH (Y2H) [PMID 10713667]; YWHAB (Y2H) [PMID 10713667]; SFN (IP) [PMID 15173315]; FHL2 (IP) [PMID 16713569]; FOXM1 [PMID 15024056]; RAPGEF4 (IP) [PMID 16713569]; KRT85 (Y2H) [PMID 17145710, 17353931]; KRT35 (IP) [PMID 17353931]; AR (IP) [PMID 12569365, 16713569]; KRT31 (Y2H) [PMID 17145710, 17353931]; PHB2 (Y2H) [PMID 17145710, 17353931]